Receptor: REN
Organism: Homo sapiens
Protein name: Renin

Ligands in cell-cell communication lists:
AGT (Angiotensinogen): listed by NicheNet v2